Type: small molecule
Organism: Homo sapiens

Targets:
1. [this small molecule] up-regulates the quantity of AminoAcids (stimulus). PMID 29259120
2. [this small molecule] up-regulates the quantity of Cys-tRNA(Cys) (small molecule) as its precursor. PMID 11347887

Regulator: cysteine
Identifier: CHEBI:15356